Chorismate biosynthesis in Thermococcus gammatolerans (strain DSM 15229 / JCM 11827 / EJ3)

Class: Metabolic intermediate biosynthesis

Sub-pathway: chorismate from D-erythrose 4-phosphate and phosphoenolpyruvate
Step 3 of 7: 3-dehydroquinate dehydratase, gene aroD (TGAM_1596), UniProt C5A786, EC 4.2.1.10
  3-dehydroquinate = 3-dehydroshikimate + H2O [RHEA:21096]
  Function: Involved in the third step of the chorismate pathway, which leads to the biosynthesis of aromatic amino acids. Catalyzes the cis-dehydration of 3-dehydroquinate (DHQ) and introduces the first double bond of the aromatic ring to yield 3-dehydroshikimate.
  Evidence for the pathway: by sequence model
Step 5 of 7: Shikimate kinase, gene aroK (TGAM_1594), UniProt C5A784, EC 2.7.1.71
  shikimate + ATP = 3-phosphoshikimate + ADP + H(+) [RHEA:13121]
  Location: Cytoplasm
  Evidence for the pathway: by sequence model
Step 7 of 7: Chorismate synthase, gene aroC (TGAM_1592), UniProt C5A782, EC 4.2.3.5
  5-O-(1-carboxyvinyl)-3-phosphoshikimate = chorismate + phosphate [RHEA:21020]
  Cofactors: FMNH2
  Function: Catalyzes the anti-1,4-elimination of the C-3 phosphate and the C-6 proR hydrogen from 5-enolpyruvylshikimate-3-phosphate (EPSP) to yield chorismate, which is the branch point compound that serves as the starting substrate for the three terminal pathways of aromatic amino acid biosynthesis. This reaction introduces a second double bond into the aromatic ring system.
  Evidence for the pathway: by sequence model
